Organism: Homo sapiens
Source: PhosphoSitePlus kinase-substrate dataset
Notation: residue and position, then seven residues on each side, with modifiable residues in lower case

Substrates (41):
- ATF4 (activating transcription factor 4): S245 TrGSPNRsLPsPGVL (in vivo and in vitro)
- BAD (BCL2 associated agonist of cell death): S99 PFrGrsRsAPPNLWA in Bcl-2_BAD (in vitro); S75 EIRsRHssyPAGtED in Bcl-2_BAD (in vivo and in vitro)
- CASP8 (caspase 8): T263 SIRDRNGtHLDAGAL in Peptidase_C14 (in vivo and in vitro)
- CDKN1B (cyclin dependent kinase inhibitor 1B): T198 PGLRRRQt_______ (in vivo and in vitro, mouse kinase); S10 NVRVSNGsPsLErMD (in vitro, mouse kinase)
- CIC (capicua transcriptional repressor): S173 PGKRRtQsLsALPKE (in vitro)
- CREB1 (cAMP responsive element binding protein 1): S119 EILsRRPsyRkILND in pKID (in vivo)
- DAPK1 (death associated protein kinase 1): S289 QALSRKAsAVNMEkF (in vivo)
- EIF2AK2 (eukaryotic translation initiation factor 2 alpha kinase 2): T451 kRtRSKGtLRyMsPE in Pkinase (in vitro)
- EIF2S1 (eukaryotic translation initiation factor 2 subunit alpha): S52 MILLsELsRRRIRsI in S1 (in vitro)
- EPHA2 (EPH receptor A2): S897 RVsIRLPstsGsEGV (in vivo and in vitro)
- ESR1 (estrogen receptor 1): S167 GGRERLAsTNDkGSM in Oest_recep (in vivo)
- FGFR1 (fibroblast growth factor receptor 1): S789 DTRSSTCsSGEDSVF (in vivo and in vitro)
- FOS (Fos proto-oncogene, AP-1 transcription factor subunit): S362 AAAHRKGssSNEPSS (in vitro, rat kinase)
- FOXN2 (forkhead box N2): S369 LGDsGYAsQPCAKIS (in vivo); S365 EDDPLGDsGYAsQPC (in vivo)
- GSK3A (glycogen synthase kinase 3 alpha): S21 sGrARtssFAEPGGG (in vitro)
- GSK3B (glycogen synthase kinase 3 beta): S9 SGRPRttsFAEsCkP (in vivo and in vitro)
- H2AX (H2A.X variant histone): S16 kARAkAksRSsrAGL in Histone (in vivo and in vitro)
- H2BC3 (H2B clustered histone 3): S32 DGKkRKRsRkEsysI in Histone (in vivo and in vitro)
- H3C1 (H3 clustered histone 1): S10 tkQtArkstGGkAPr in Histone (in vivo, mouse kinase); S10 tkQtArkstGGkAPr in Histone (in vivo)
- KCNK3 (potassium two pore domain channel subfamily K member 3): S393 GLMKRRssV______ (in vitro)
- LCP1 (lymphocyte cytosolic protein 1): S5 ___MARGsVsDEEMM (in vitro)
- MAP3K5 (mitogen-activated protein kinase kinase kinase 5): T1109 DRKIIATtLSKLkLE in HisK-N-like (in vivo and in vitro); S83 ATRGRGssVGGGSrR (in vivo and in vitro); T1326 VNGADEDtISRFLAE (in vivo and in vitro)
- MYL12A (myosin light chain 12A): S19 KRPQRAtsNVFAMFD (in vivo and in vitro)
- NFATC4 (nuclear factor of activated T cells 4): S289 PALsRRGsLGEEGsE (in vivo and in vitro); S281 SGTPSSAsPALsRRG (in vivo and in vitro); S344 QAVALPRsEEPASCN (in vivo and in vitro); S676 SNGRRKRsPTQSFRF in RHD_dimer (in vivo and in vitro); S285 SSAsPALsRRGsLGE (in vivo and in vitro)
- NFKBIA (NFKB inhibitor alpha): S32 LLDDRHDsGLDsMkD (in vivo and in vitro)
- PPP1R3A (protein phosphatase 1 regulatory subunit 3A): S65 SSGTRRVsFADSFGF (in vitro); S46 PQPSRRGsDssEDIY (in vitro)
- RANBP3 (RAN binding protein 3): S126 VKRERtssLtQFPPs (in vivo)
- RELA (RELA proto-oncogene, NF-kB subunit): S276 sMQLRRPsDRELsEP in RHD_dimer (in vivo)
- RIOK2 (RIO kinase 2): S483 QYRTRtLsItssGsA (in vivo)
- RPS6 (ribosomal protein S6): S236 AKRRRLssLRAstsK (in vitro); S235 IAKRRRLssLRAsts (in vitro)
- RRN3 (RNA polymerase I transcription factor RRN3): S649 PVLYMQPsPL_____ (in vivo)
- SLC9A3 (solute carrier family 9 member A3): S663 TMRKRLEsFKSTKLG (in vivo)
- SPRED2 (sprouty related EVH1 domain containing 2): S168 QPTRTIssPTSCEHR (in vivo and in vitro); S167 EQPTRTIssPTSCEH (in vivo and in vitro)
- STAT3 (signal transducer and activator of transcription 3): S727 NtIDLPMsPrTLDSL (in vitro)
- STMN1 (stathmin 1): S16 kELEKrAsGQAFELI in Stathmin (in vivo and in vitro)
- TBX21 (T-box transcription factor 21): S503 DSKRRRVsPYPsSGD (in vivo and in vitro); S507 RRVsPYPsSGDSsSP (in vivo and in vitro)
- TH (tyrosine hydroxylase): S44 RFIGRRQsLIEDARK in TOH_N (in vitro); S67 RFIGRRQsLIEDARK in TOH_N (in vitro); S71 RFIGRRQsLIEDARK in TOH_N (in vitro); S40 RFIGRRQsLIEDARK in TOH_N (in vitro)
- TINF2 (TERF1 interacting nuclear factor 2): S295 FPFRNLGsPtQVISk (in vivo and in vitro); S330 ASTGKSKsPCQTLGG (in vivo and in vitro)
- VGLL1 (vestigial like family member 1): S84 PNQWRYSsPWTKPQP (in vivo)
- WWC1 (WW and C2 domain containing 1): S947 CRLNRsDsDSSTLSK (in vivo and in vitro); T929 stIIRsKtFsPGPQS (in vivo and in vitro)
- YBX1 (Y-box binding protein 1): S102 NPRKyLrsVGDGEtV in CSD (in vivo and in vitro)

Kinase: RPS6KA3 (ribosomal protein S6 kinase A3)
